A compound

[Properties]
  Formula: C3H7O6P. Ca
  Exact mass: 209.9606
  Mol weight: 210.14

This compound is Calcium glycerophosphate.
KEGG compound C12935
Also called: Calcium beta-glycerophosphate

[Comment]
  Same as: D01488

[Cross-references]
  CAS: 27214-00-2
  PubChem: 583324
